L-isoleucine biosynthesis in Halalkalibacterium halodurans (strain ATCC BAA-125 / DSM 18197 / FERM 7344 / JCM 9153 / C-125) (Bacillus halodurans)

Class: Amino-acid biosynthesis

Sub-pathway: 2-oxobutanoate from L-threonine
Step 1 of 1: L-threonine dehydratase biosynthetic IlvA, gene ilvA (BH1711), UniProt Q9KC63, EC 4.3.1.19
  L-threonine = 2-oxobutanoate + NH4(+) [RHEA:22108]
  Cofactors: pyridoxal 5'-phosphate
  Function: Catalyzes the anaerobic formation of alpha-ketobutyrate and ammonia from threonine in a two-step reaction. The first step involved a dehydration of threonine and a production of enamine intermediates (aminocrotonate), which tautomerizes to its imine form (iminobutyrate). Both intermediates are unstable and short-lived. The second step is the nonenzymatic hydrolysis of the enamine/imine intermediates to form 2-ketobutyrate and free ammonia. In the low water environment of the cell, the second step is accelerated by RidA (By similarity).

Sub-pathway: L-isoleucine from 2-oxobutanoate
Step 2 of 4: Ketol-acid reductoisomerase (NADP(+)), gene ilvC (BH3059), UniProt Q9K8E7, EC 1.1.1.86
  (2R)-2,3-dihydroxy-3-methylbutanoate + NADP(+) = (2S)-2-acetolactate + NADPH + H(+) [RHEA:22068]
  (2R,3R)-2,3-dihydroxy-3-methylpentanoate + NADP(+) = (S)-2-ethyl-2-hydroxy-3-oxobutanoate + NADPH + H(+) [RHEA:13493]
  Cofactors: Mg(2+)
  Function: Involved in the biosynthesis of branched-chain amino acids (BCAA). Catalyzes an alkyl-migration followed by a ketol-acid reduction of (S)-2-acetolactate (S2AL) to yield (R)-2,3-dihydroxy-isovalerate. In the isomerase reaction, S2AL is rearranged via a Mg-dependent methyl migration to produce 3-hydroxy-3-methyl-2-ketobutyrate (HMKB). In the reductase reaction, this 2-ketoacid undergoes a metal-dependent reduction by NADPH to yield (R)-2,3-dihydroxy-isovalerate.
  Evidence for the pathway: by sequence model
Step 3 of 4: Dihydroxy-acid dehydratase, gene ilvD (BH3062), UniProt Q9K8E4, EC 4.2.1.9
  (2R)-2,3-dihydroxy-3-methylbutanoate => 3-methyl-2-oxobutanoate + H2O [RHEA:24809]
  (2R,3R)-2,3-dihydroxy-3-methylpentanoate => (S)-3-methyl-2-oxopentanoate + H2O [RHEA:27694]
  Cofactors: [2Fe-2S] cluster, Mg(2+)
  Function: Functions in the biosynthesis of branched-chain amino acids. Catalyzes the dehydration of (2R,3R)-2,3-dihydroxy-3-methylpentanoate (2,3-dihydroxy-3-methylvalerate) into 2-oxo-3-methylpentanoate (2-oxo-3-methylvalerate) and of (2R)-2,3-dihydroxy-3-methylbutanoate (2,3-dihydroxyisovalerate) into 2-oxo-3-methylbutanoate (2-oxoisovalerate), the penultimate precursor to L-isoleucine and L-valine, respectively.
  Evidence for the pathway: by sequence model
